IGKV2D-28: pathway-derived functional interactions
Reactome functional interaction network. Organism: Homo sapiens.

IGKV2D-28 acts on [catalysis, same complex, shared input] VAV2, VAV3.
IGKV2D-28 acts on [catalysis] C2, C4A, C4B, GAB2, GRAP2, ITK, LAT, LAT2, LCP2, PRKCQ, RAC1, SHC1, TEC.
IGKV2D-28 acts on and is acted on by [activation, catalysis, same complex, shared input] C1QA, C1QB, C1QC.
IGKV2D-28 acts on and is acted on by [catalysis, same complex, shared input] BLNK, BTK, CD247, CD3G, CD79A, CD79B, FCGR1A, FCGR2A, FCGR3A, GRB2, IGHD, IGHG1, IGHG2, IGHG3, IGHG4, IGHM, IGHV, IGHV1-2, IGHV1-46, IGHV1-69, IGHV2-5, IGHV2-70, IGHV3-11, IGHV3-13, IGHV3-23, IGHV3-30, IGHV3-33, IGHV3-48, IGHV3-53, IGHV3-7, IGHV3-9, IGHV4-34, IGHV4-39, IGHV4-59, IGHV7-81, IGKC, NCK1, PLCG1, PLCG2, SH3KBP1, SOS1, VAV1.
IGKV2D-28 acts on and is acted on by [catalysis, shared input] IGKV1-12, IGKV1-16, IGKV1-17, IGKV1-33, IGKV1-39, IGKV1-5, IGKV1D-12, IGKV1D-16, IGKV2-29, IGKV2-30, IGKV2D-30, IGKV2D-40, IGKV3-11, IGKV3-15, IGKV3-20, IGKV3D-20, IGKV4-1, IGKV5-2, IGLC1, IGLC2, IGLC3, IGLC6, IGLC7, IGLV, IGLV1-40, IGLV1-44, IGLV1-47, IGLV1-51, IGLV2-11, IGLV2-14, IGLV2-23, IGLV2-8, IGLV3-1, IGLV3-19, IGLV3-21, IGLV3-25, IGLV3-27, IGLV6-57, IGLV7-43, V1-11, V1-13, V1-16, V1-20, V1-3, V1-5, V1-7, V1-9, V2-11, V2-15, V2-17, V2-19, V2-8, V3-2, V3-3, V3-4, V4-1, V4-2, V4-6, V5-1, V5-4, V5-6.
IGKV2D-28 inhibits (-) and is acted on by [catalysis, inhibition, same complex] LYN.
IGKV2D-28 inhibits (-) and is acted on by [catalysis, inhibition] BLK, FYN.
IGKV2D-28 is acted on by [activation] CRP.
IGKV2D-28 is acted on by [catalysis, inhibition, same complex, shared input] SYK.
IGKV2D-28 is acted on by [catalysis] FGR, HCK, SRC, YES1.
IGKV2D-28 is functionally linked, without direction, to [same complex, same reaction, shared input] CD22, PTPN6.
IGKV2D-28 is functionally linked, without direction, to [same complex, shared input] CRK, DOCK1, ELMO1, ELMO2, FCAMR, FCER1A, FCER1G, FCGR2B, MS4A2, PIK3CA, PIK3CB, PIK3R1, PIK3R2, SERPING1.
IGKV2D-28 is functionally linked, without direction, to [same complex] AMBP, C1R, C1S, IGHA1, IGHA2, IGHE, JCHAIN.
IGKV2D-28 is functionally linked, without direction, to [shared input] ACTR2, ACTR3, ARPC1A, ARPC1B, ARPC2, ARPC3, ARPC4, ARPC5, MYH2, MYO1C.